SMC1A: pathway-derived functional interactions
Reactome functional interaction network. Organism: Homo sapiens.

- SMC1A acts on and is acted on by [activation, catalysis, same complex, shared input] H2AX.
- SMC1A acts on and is acted on by [catalysis, same complex, same reaction, shared input] H4C1.
- SMC1A acts on and is acted on by [catalysis, same complex, shared input] H3-4, RAD21, REC8, SMC1B, SMC3, STAG1, STAG2, STAG3, SYCP2, SYCP3.
- SMC1A is acted on by [activation, catalysis, same complex, shared input] BRCA1.
- SMC1A is acted on by [activation] ATM, MDC1, MRE11, NBN, RAD50, RNF8, TP53BP1.
- SMC1A is acted on by [catalysis, same complex, shared input] ATR, PLK1.
- SMC1A is acted on by [catalysis] CCNB1, CCNB2, CDK1, EID3, ESCO1, ESCO2, ESPL1, NSMCE1, NSMCE2, NSMCE3, NSMCE4A, SMC5, SMC6.
- SMC1A is functionally linked, without direction, to [same complex, same reaction, shared input] ESR1.
- SMC1A is functionally linked, without direction, to [same complex, shared input] ACD, AHCTF1, AURKB, B9D2, BIRC5, BUB1, BUB1B, BUB3, CDC20, CDCA5, CDCA8, CENPA, CENPC, CENPE, CENPF, CENPH, CENPI, CENPK, CENPL, CENPM, CENPN, CENPO, CENPP, CENPQ, CENPS, CENPT, CENPU, CKAP5, CLASP1, CLASP2, CLIP1, DIDO1, DSN1, DYNC1H1, DYNC1I1, DYNC1I2, DYNC1LI1, DYNC1LI2, DYNLL1, DYNLL2, ERCC6L, FKBP6, FOSB, HSPA2, INCENP, ITGB3BP, JUND, KIF18A, KIF2A, KIF2B, KIF2C, KNL1, KNTC1, LMNA, LMNB1, MAD1L1, MAD2L1, MAPRE1, MAU2, MIS12, NDC80, NDE1, NDEL1, NIPBL, NSL1, NUDC, NUF2, NUP107, NUP133, NUP160, NUP37, NUP43, NUP85, NUP98, PAFAH1B1, PDS5A, PDS5B, PMF1, POT1, PPP1CC, RANBP2, RANGAP1, RCC2, RPS27, SEC13, SEH1L, SGO1, SGO2, SKA1, SKA2, SPC24, SPC25, SPDL1, SUN1, SUN2, SYCE1, SYCE2, SYCE3, SYCP1, SYNE1, SYNE2, TAOK1, TERF1, TERF2, TERF2IP, TEX12, TINF2, UBE2I, WAPL, XPO1, ZW10, ZWILCH, ZWINT.
- SMC1A is functionally linked, without direction, to [same reaction] EP300, H2AC6, H3-3A, H3C1, H3C15, NCOA3.
- SMC1A is functionally linked, without direction, to [shared input] SUMO1.